SH2B2 (SH2B adaptor protein 2)
Homo sapiens, OmniPath curated transcription factor targets

Targets, with the resources that list them (1):
- AR (androgen receptor): KEGG
